SLIT2:ROBO1 increases RHOA activity

Organism: Homo sapiens
Source: Reactome R-HSA-8985586

ROBO1 receptor, activated by SLIT2, binds to MYO9B and inhibits its RHOA GAP activity. SLIT2-ROBO1 signaling thus results in increased RHOA activity, which is thought to negatively regulate invasiveness of lung cancer cells (Kong et al. 2015). ROCK-mediated signaling and phosphorylation of the myosin regulatory light chain (MLRC) downstream of activated RHOA is needed for SLIT-mediated axon pathfinding in cranial motor neurons (Murray et al. 2010).
References, PMID: 20569485, 26529257

Parent pathway: Signaling by ROBO receptors

Steps (the source gives no order; links and order are inferred where one step's product is used by another):

Step 1. SLIT2-bound ROBO1 binds MYO9B
Equation: ROBO1:SLIT2 [plasma membrane] + MYO9B [cytosol] => SLIT2:ROBO1:MYO9B [plasma membrane]
ROBO1, bound to SLIT2, binds to the RHO GAP protein MYO9B. The interaction involves all four cytoplasmic conserved (CC) motifs in the intracellular domain of ROBO1 and the RHO GAP domain of MYO9B. Binding to ROBO1 inhibits the RHOA GAP activity of MYO9B and increases the amount of active GTP-bound RHOA (RHOA:GTP). ROBO1-mediated inhibition of MYO9B and the resulting increase in RHOA activity is implicated as a negative regulator of invasiveness of lung cancer cells (Kong et al. 2015).
Where:
  ROBO1:SLIT2 = complex of ROBO1, SLIT2(31-1529)
  SLIT2:ROBO1:MYO9B = complex of ROBO1:SLIT2, MYO9B
References, PMID: 26529257
Follows, from another pathway: ROBO1 binds SLIT2 (in Signaling by ROBO receptors)
Followed by: step 2

Step 2. MYO9B inactivates RHOA
Equation: RHOA:GTP [plasma membrane] + H2O [cytosol] => Pi [cytosol] + RHOA:GDP [plasma membrane]
Catalysed by: MYO9B [cytosol], GTPase activator activity
Inhibitors (-): SLIT2:ROBO1:MYO9B [plasma membrane] (active unit: ROBO1:SLIT2)
MYO9B (MYR5) is a RHO GAP protein that stimulates RHOA GTPase activity, resulting in hydrolysis of RHOA bound GTP to GDP, and conversion of the active form of RHOA, RHOA:GTP, to the inactive form, RHOA:GDP (Post et al. 1998, Graf et al. 2000, Kong et al. 2015). MYO9B does not act on CDC42 and RAC1. The GAP activity of MYO9B is inhibited by binding to ROBO1 receptor activated by SLIT2 (Kong et al. 2015).
Where:
  RHOA:GTP = complex of GTP, RhoA
  RHOA:GDP = complex of GDP, RhoA
References, PMID: 26529257, 9490638, 11207612

Genes (4): MYO9B, RHOA, ROBO1, SLIT2